Map: CRH-ACTH-cortisol signaling
KEGG network variation map nt06310, Homo sapiens
Category: Pathway view; Endocrine system

Members
CRHR-PKA-ACTH signaling pathway (N00324): CRH -> CRHR -> GNAS -> ADCY -> cAMP -> PKA -> CREB -> ACTH
Mutation-inactivated RASD1 to CRHR-PKA-ACTH signaling pathway (N00325): RASD1* // GNAI // ADCY -> cAMP -> PKA -> CREB -> ACTH
PKA holoenzyme (N01542): PRKAR -| PKA
ACTH-cortisol signaling pathway (N00297): ACTH -> (MC2R+MRAP) -> GNAS -> ADCY -> cAMP -> PKA -> (NR5A1,NR4A1,SP1,PBX1,CREB) => (STAR,CYP11B1) -> Cortisol
Mutation-inactivated PDE11A/PDE8B to ACTH-cortisol signaling pathway (N00323): (PDE11A*,PDE8B*) // cAMP -> (PRKAR1A+PRKACA) -> (NR5A1,NR4A1,SP1,PBX1,CREB) => (STAR,CYP11B1) -> Cortisol
CYP11B1-CYP11B2 fusion to ACTH-cortisol signaling pathway (N00298): ACTH -> (MC2R+MRAP) -> GNAS -> ADCY -> cAMP -> PKA -> (NR5A1,NR4A1,SP1,PBX1,CREB) => CYP11B2* -> Aldosterone
Glucocorticoid receptor signaling pathway (N00924): GC -> NR3C1 == MED14 => (IGFBP1,IRF8)
EGFR-ERK-ACTH signaling pathway (N00318): EGFR -> ERK1/2 -> ACTH
Mutation-activated USP8 to EGFR-ERK-ACTH signaling pathway (N00319): USP8* -> EGFR -> ERK1/2 -> ACTH
SF-1-mediated transcription (N00306): NR0B1 -| NR5A1 => (CYP11B1,CYP17A1)

Diseases
Cushing syndrome (H01431)

Cross-references
PATH: hsa04024 hsa04927
